Text mining of the figure suggests these Mus musculus genes: Apo, pma, Psmb4, Canx, Ps, oe

Caption: A network of genes commonly regulated after pioglitazone treatment. Seven genes that were up-regulated in pioglitazone-treated stomach were analyzed by the Ingenuity Pathway Analysis tool. The shown major network that was found to be significantly up-regulated by pioglitazone was associated with cell cycle, cell-to-cell signaling and interaction, and cancer. Shaded genes are the genes identified by microarray analysis and others are those associated with the regulated genes based on the pathway analysis. The meaning of the node shapes is also indicated. Asterisks indicate genes that were identified multiple times.
Paper: Gastric peroxisome proliferator activator receptor-γ expression and cytoprotective actions of its ligands against ischemia-reperfusion injury in rats. Yuji Naito, et al. J Clin Biochem Nutr. 2011 Mar;48(2):170-177. PMC3045692, Fig. 4
Pathway figure: Network of genes commonly regulated after pioglitazone treatment
